MNXR177060: artemisinic alcohol monooxygenase

Reaction: (+)-artemisinic alcohol (MNXM10742) + H(+) (MNXM1) + O2 (MNXM735438) + NADPH (MNXM738702) = NADP(+) (MNXM5) + (+)-artemisinic aldehyde (MNXM8320) + 2 H2O (WATER)
Mass and charge balanced.
EC numbers: 1.14.13.-

The same reaction in each source database:
- ModelSEED rxn24581 (artemisinic alcohol monooxygenase; RXN-8051.c; artemisinic-alcohol,NADPH:oxygen 12-oxidoreductase): NADPH + O2 + H+ + artemisinic alcohol = 2 H2O + NADP + artemisinic aldehyde
